hexanoyl-CoA + O2 = (2E)-hexenoyl-CoA + H2O2
Rhea reaction RHEA:40311

Participants:
- hexanoyl-CoA [hexanoyl-CoA(4−)]: CHEBI:62620; formula C27H42N7O17P3S, charge -4; SMILES CCCCCC(=O)SCCNC(=O)CCNC(=O)[C@H](O)C(C)(C)COP(=O)([O-])OP(=O)([O-])OC[C@H]1O[C@@H](n2cnc3c(N)ncnc32)[C@H](O)[C@@H]1OP(=O)([O-])[O-]
- O2 [dioxygen]: CHEBI:15379; formula O2, charge 0; SMILES O=O
- (2E)-hexenoyl-CoA [trans-hex-2-enoyl-CoA(4−)]: CHEBI:62077; formula C27H40N7O17P3S, charge -4; SMILES CCC/C=C/C(=O)SCCNC(=O)CCNC(=O)[C@H](O)C(C)(C)COP(=O)([O-])OP(=O)([O-])OC[C@H]1O[C@@H](n2cnc3c(N)ncnc32)[C@H](O)[C@@H]1OP(=O)([O-])[O-]
- H2O2 [hydrogen peroxide]: CHEBI:16240; formula H2O2, charge 0; SMILES OO
Reaction SMILES (left to right): CCCCCC(=O)SCCNC(=O)CCNC(=O)[C@H](O)C(C)(C)COP(=O)([O-])OP(=O)([O-])OC[C@H]1O[C@@H](N2C=NC3=C2N=CN=C3N)[C@H](O)[C@@H]1OP(=O)([O-])[O-].O=O>>CCC/C=C/C(=O)SCCNC(=O)CCNC(=O)[C@H](O)C(C)(C)COP(=O)([O-])OP(=O)([O-])OC[C@H]1O[C@@H](N2C=NC3=C2N=CN=C3N)[C@H](O)[C@@H]1OP(=O)([O-])[O-].[H]OO[H]
Status: approved, chemically balanced.
Gene Ontology function: GO:0120523 medium-chain fatty acyl-CoA oxidase activity
Specific form of: a medium-chain 2,3-saturated fatty acyl-CoA + O2 = a medium-chain (2E)-enoyl-CoA + H2O2 (RHEA:78855)

Enzymes curated in Swiss-Prot (8 proteins, 8 organisms):
- Arabidopsis thaliana (Mouse-ear cress): ACX4, Acyl-coenzyme A oxidase 4, peroxisomal (Q96329; physiological direction left-to-right; experimental; PMID:10212254)
- Homo sapiens (Human): ACOX1, Peroxisomal acyl-coenzyme A oxidase 1 (Q15067; physiological direction left-to-right; experimental; PMID:17458872)
- Bos taurus (Bovine): ACOX1, Peroxisomal acyl-coenzyme A oxidase 1 (Q3SZP5; physiological direction left-to-right; by similarity)
- Cavia porcellus (Guinea pig): ACOX1, Peroxisomal acyl-coenzyme A oxidase 1 (Q9Z1N0; physiological direction left-to-right; by similarity)
- Mus musculus (Mouse): Acox1, Peroxisomal acyl-coenzyme A oxidase 1 (Q9R0H0; physiological direction left-to-right; by similarity)
- Phascolarctos cinereus (Koala): ACOX1, Peroxisomal acyl-coenzyme A oxidase 1 (Q8HYL8; physiological direction left-to-right; by similarity)
- Pongo abelii (Sumatran orangutan) (Pongo pygmaeus abelii): ACOX1, Peroxisomal acyl-coenzyme A oxidase 1 (Q5RC19; physiological direction left-to-right; by similarity)
- Rattus norvegicus (Rat): Acox1, Peroxisomal acyl-coenzyme A oxidase 1 (P07872; physiological direction left-to-right; curator inference; PMID:1400324)

Literature: PMID:1400324, PMID:10212254
